prostreptovaricin (cpd48333) in ModelSEED biochemistry

formula C35H47NO10, charge 0, mass 641.757; SMILES C/C1=C/[C@@H](C)[C@@H](O)[C@@H](C)[C@@H](O)[C@H](C)[C@H](O)[C@H](C)[C@@H](O)[C@H](C)/C=C\C=C(/C)C(=O)NC2=CC(=O)C3=C(C2=O)C(O)C(C)C(O)=C3C1=O; InChIKey MHOUUNHTVCQAIF-OSTMVVCPSA-N

MetaCyc CPD-21879

Formed in:
- H+ + an undecaketide-[streptovaricin-PKS] <=> Polyketide-ACP-Proteins + prostreptovaricin (rxn57886)
Consumed in:
- S-Adenosyl-L-methionine + prostreptovaricin <=> S-Adenosyl-homocysteine + H+ + 3-methylprostreptovaricin (rxn57283)